Curated chemical-gene interactions, Comparative Toxicogenomics Database
Organism: Mus musculus

Interactions in context:
- the compound affects the reaction [[Cadmium co-treated with TNFSF11 protein co-treated with CSF1R protein] affects the expression of ACP5 protein] (PMID 32522522)
- the compound inhibits the reaction [perfluorooctanoic acid results in increased expression of ATF4 mRNA] (PMID 32578922)
- the compound inhibits the reaction [perfluorooctanoic acid results in increased expression of ATF4 protein] (PMID 32578922)
- the compound inhibits the reaction [Thapsigargin results in increased expression of ATF4 mRNA] (PMID 32578922)
- the compound inhibits the reaction [Thapsigargin results in increased expression of ATF4 protein] (PMID 32578922)
- the compound inhibits the reaction [Arsenic Trioxide results in increased expression of CAPN1 protein] (PMID 27461142)
- the compound affects the reaction [[Cadmium co-treated with TNFSF11 protein co-treated with CSF1R protein] affects the expression of CAR2 protein] (PMID 32522522)
- the compound inhibits the reaction [Arsenic Trioxide results in increased cleavage of CASP12 protein] (PMID 27461142)
- the compound inhibits the reaction [Arsenic Trioxide results in increased cleavage of CASP3 protein] (PMID 27461142)
- the compound inhibits the reaction [[Carbachol results in increased activity of CHRM1 protein] which results in increased abundance of Calcium] (PMID 18316702)
- the compound affects the reaction [[Cadmium co-treated with TNFSF11 protein co-treated with CSF1R protein] affects the expression of NFATC1 protein] (PMID 32522522)
- the compound inhibits the reaction [Glucose results in increased expression of DDIT3 protein] (PMID 30076216)
- the compound inhibits the reaction [perfluorooctanoic acid results in increased expression of DDIT3 mRNA] (PMID 32578922)
- the compound inhibits the reaction [perfluorooctanoic acid results in increased expression of DDIT3 protein] (PMID 32578922)
- the compound inhibits the reaction [Thapsigargin results in increased expression of DDIT3 mRNA] (PMID 32578922)
- the compound inhibits the reaction [Glucose results in increased expression of HSPA5 protein] (PMID 30076216)
- the compound inhibits the reaction [Arsenic Trioxide results in decreased expression of IL1B mRNA] (PMID 27461142)
- the compound inhibits the reaction [[adenophostin A results in increased activity of ITPR2 protein] which results in increased transport of Calcium] (PMID 15201137)
- the compound inhibits the reaction [LEP protein results in increased transport of Calcium] (PMID 20107083)
- the compound inhibits the reaction [desnitroimidacloprid results in increased phosphorylation of MAPK1 protein] (PMID 12460746)
- the compound inhibits the reaction [desnitroimidacloprid results in increased phosphorylation of MAPK3 protein] (PMID 12460746)
- the compound inhibits the reaction [Arsenic Trioxide results in decreased expression of TGFB1 mRNA] (PMID 27461142)
- the compound inhibits the reaction [Mercuric Chloride results in increased activity of TRPC4 protein] (PMID 21984481)
- the compound inhibits the reaction [perfluorooctanoic acid results in increased expression of XBP1 mRNA alternative form] (PMID 32578922)

Effects on cell and tissue processes:
- the compound inhibits the reaction [NAADP results in increased acrosome reaction], in Spermatozoa (PMID 24451262)
- the compound affects calcium-mediated signaling, in Testis, Arteries, Muscle, Smooth, Vascular (PMID 22331418)
- the compound inhibits the reaction [Glucose results in increased cell death], in Neurons, Cell Line, Tumor (PMID 30076216)
- the compound inhibits the reaction [dinitramine results in decreased cell population proliferation], in Sertoli Cells, Cell Line (PMID 33288293)
- the compound results in decreased cell population proliferation, in Cerebral Arteries, Myocytes, Smooth Muscle (PMID 16113072)
- the compound results in decreased cell population proliferation, in Sertoli Cells, Cell Line (PMID 33288293)
- the compound affects cellular calcium ion homeostasis, in HaCaT Cells, Intracellular Space (PMID 32535744)
- the compound affects cellular calcium ion homeostasis, in Leydig Cells, Cell Line, Cytosol (PMID 33288293)
- the compound affects the reaction [Adenosine Triphosphate affects cellular calcium ion homeostasis], in Muscle Fibers, Skeletal, Cell Line (PMID 34453993)
- the compound affects the reaction [Adenosine Triphosphate affects cellular calcium ion homeostasis], in Myoblasts, Cell Line (PMID 34453993)
- the compound affects the reaction [ERO1A protein affects the reaction [[arsenite affects cellular calcium ion homeostasis] which results in increased abundance of Calcium]], in Myoblasts, Cell Line (PMID 37659621)
- the compound affects the reaction [[sodium arsenite results in increased abundance of arsenite] which affects cellular calcium ion homeostasis], in Muscle Fibers, Skeletal, Cell Line (PMID 34453993)
- the compound affects the reaction [[sodium arsenite results in increased abundance of arsenite] which affects cellular calcium ion homeostasis], in Myoblasts, Cell Line (PMID 34453993)
- the compound inhibits the reaction [4-(3-3,4-p-menthadien-(1,8)-yl)olivetol promotes the reaction [[Glucose affects cellular calcium ion homeostasis] which results in increased abundance of Calcium]], in Insulin-Secreting Cells, Cell Line, Intracellular Space (PMID 31054273)
- the compound inhibits the reaction [[arsenite affects cellular calcium ion homeostasis] which results in increased abundance of Calcium], in Myoblasts, Cell Line (PMID 37659621)
- the compound inhibits the reaction [dinitramine affects cellular calcium ion homeostasis], in Leydig Cells, Cell Line, Cytosol (PMID 33288293)
- the compound inhibits the reaction [dinitramine affects cellular calcium ion homeostasis], in Sertoli Cells, Cell Line, Cytosol (PMID 33288293)
- the compound inhibits the reaction [dinitramine affects cellular calcium ion homeostasis], in Leydig Cells, Cell Line, Mitochondria (PMID 33288293)
- the compound inhibits the reaction [dinitramine affects cellular calcium ion homeostasis], in Sertoli Cells, Cell Line, Mitochondria (PMID 33288293)
- the compound inhibits the reaction [O-1602 compound promotes the reaction [[Glucose affects cellular calcium ion homeostasis] which results in increased abundance of Calcium]], in Insulin-Secreting Cells, Cell Line, Intracellular Space (PMID 31054273)
- the compound affects the reaction [Adenosine Triphosphate affects mitochondrial calcium ion homeostasis], in Muscle Fibers, Skeletal, Cell Line, Mitochondria (PMID 34453993)
- the compound affects the reaction [[sodium arsenite results in increased abundance of arsenite] which affects mitochondrial calcium ion homeostasis], in Muscle Fibers, Skeletal, Cell Line, Mitochondria (PMID 34453993)
- the compound results in increased negative regulation of inositol 1,4,5-trisphosphate-sensitive calcium-release channel activity, in Bile Ducts, Epithelial Cells, Cell Line, Transformed (PMID 20827720)
- the compound inhibits the reaction [Hydrogen Sulfide results in increased neuron death], in Cerebral Cortex, Neurons, Cells, Cultured (PMID 36882182)
- the compound inhibits the reaction [Arsenic Trioxide results in decreased phagocytosis], in RAW 264.7 Cells (PMID 27461142)
- the compound inhibits the reaction [Hydrogen Peroxide results in increased positive regulation of cell death], in Microglia, Cells, Cultured (PMID 28322340)
- the compound inhibits the reaction [Zinc results in increased positive regulation of cell death], in Microglia, Cells, Cultured (PMID 28322340)
- the compound inhibits the reaction [[[Adenosine Triphosphate co-treated with [sodium arsenite results in increased abundance of arsenite]] affects reactive oxygen species metabolic process] which results in increased abundance of Reactive Oxygen Species], in Myoblasts, Cell Line, Mitochondria (PMID 34453993)
- the compound inhibits the reaction [[[sodium arsenite results in increased abundance of arsenite] which affects reactive oxygen species metabolic process] which results in increased abundance of Reactive Oxygen Species], in Muscle Fibers, Skeletal, Cell Line, Intracellular Space (PMID 34453993)
- the compound inhibits the reaction [[[sodium arsenite results in increased abundance of arsenite] which affects reactive oxygen species metabolic process] which results in increased abundance of Reactive Oxygen Species], in Muscle Fibers, Skeletal, Cell Line, Mitochondria (PMID 34453993)
- the compound inhibits the reaction [Hydrogen Sulfide results in decreased regulation of calcium ion transmembrane transport], in Cerebral Cortex, Neurons, Cells, Cultured (PMID 36882182)
- the compound inhibits the reaction [Hydrogen Sulfide results in decreased regulation of cytosolic calcium ion concentration], in Cerebral Cortex, Neurons, Cells, Cultured (PMID 36882182)
- the compound inhibits the reaction [Hydrogen Sulfide results in decreased regulation of neuronal action potential], in Cerebral Cortex, Neurons, Cells, Cultured (PMID 36882182)
- the compound inhibits the reaction [Adenosine Triphosphate results in increased transepithelial chloride transport], in Bile Ducts, Epithelial Cells, Cell Line, Transformed (PMID 20827720)

Compound: 2-aminoethoxydiphenyl borate (MeSH C109986)
